Decrease, facial prominence outgrowth leads to Increase, Orofacial clefting
Key event relationship 2726, AOP-Wiki
Upstream event: Decrease, facial prominence outgrowth
Downstream event: Increase, Orofacial clefting

Taxa (evidence): mouse (high)
Life stages: Embryo (high)
Sex: Unspecific

Part of:
- Antagonism of Smoothened receptor leading to orofacial clefting (AOP 460)
- Decrease, GLI1/2 target gene expression leads to orofacial clefting (AOP 491)

Description:
Orofacial clefts (OFCs) are one of the most common human birth defects and occur in approximately 1 in 700 live births (Mossey, Little et al. 2009, Dixon, Marazita et al. 2011). Formation of the upper lip and palate requires the orchestrated proliferation and fusion of embryonic facial growth centers and is dependent on paracrine intercellular signaling through multiple pathways. Genetic and chemical disruption of the Sonic Hedgehog (SHH), Transforming growth factor-beta (Tgf-β), bone morphogenic protein (BMP), epidermal growth factor (EGF) etc. pathways have been shown to cause OFCs (Jiang, Bush et al. 2006, Bush and Jiang 2012, Lan, Xu et al. 2015). Early orofacial development involves epithelial ectoderm derived SHH ligand driving tissue outgrowth through an induced gradient of SHH dependent transcription in the underlying mesenchyme, which is thought to drive mesenchymal proliferation (Lan and Jiang 2009, Kurosaka 2015).
The development of the face occurs early in embryogenesis and involves precise coordination of multiple tissues. The oropharyngeal membrane appears early in the 4th week of gestation and gives rise to the frontonasal process and the 1st pharyngeal arch. The frontonasal process is derived from the neural crest and in turn gives rise to two medial nasal process and two lateral nasal processes that later fuse and form the intermaxillary process. The pharyngeal arch is derived from mesoderm and the neural crest. It gives rise to two mandibular process and two maxillary processes (Som and Naidich 2013). These processes are comprised of mesenchymal cells from neural crest migration and the craniopharyngeal ectoderm and are coated in an epithelium (Ferguson 1988). The upper lip is formed during weeks 5-7 when the maxillary processes grow towards the midline and fuse intermaxillary process that have formed the philtrum and columella (Warbrick 1960, Kim, Park et al. 2004). The palate develops between week 6-12 from a median palatine process and a pair of lateral palatine processes. The primary palate is formed from the posterior extension of the intermaxillary process. The lateral palatine processes arise as medial mesenchymal processes from both maxillary processes. These processes initially grow inferiorly until the tongue is pulled downwards by the elongation of the maxilla and mandible. Once above the tongue, the lateral processes grow medially until they make contact and fuse (Som and Naidich 2014). For normal facial development and growth coordinated multivariate signaling is required. For example, retinoic acid, BMP, FGF, and SHH signal together to control facial growth (Liu, Rooker et al. 2010). SHH is an important modulator of epithelial-mesenchyme interaction (EMi) during development. SHH has been shown to regulate growth and formation of the palatal shelves prior to elevation and fusion (Rice, Connor et al. 2006). During development, SHH ligand is secreted by the epithelium into the underlying mesenchyme. This causes a gradient of signaling where mesenchyme proximal to the epithelium is exposed to higher concentrations of SHH than more distal cells (Cohen, Kicheva et al. 2015). Disruption of SHH during critical windows of development is believed to work in an EMi dependent, but epithelial-mesenchyme transition (Emt) independent manner. OFCs caused by disruption to SHH are believed to be due to a reduction in epithelial induced proliferation and the subsequent decrease in tissue outgrowth and the failure of the facial processes to meet and fuse (Lipinski, Song et al. 2010, Heyne, Melberg et al. 2015).

Evidence collection:
Pubmed was used as the primary database for evidence collection. Searches are organized by the date and search terms used in the supplementary table. Search results were initially screened through review of the title and abstract for potential for data relating a decrease in outgrowth and OFC. Each selected publication and its’ data were then examined to determine if support or lack thereof existed for this KER. Papers that did not show any data relating to this KER were discarded. The search terms used are organized below in Table 1.
Table 1: KER 2726 literature search

Biological plausibility:
The SHH pathway is well known to be associated with development of the face including the lip and palatal. Disruption of SHH at critical periods of development has been shown to cause OFCs.

Empirical evidence:
- In vitro
- None identified
- In vivo
- ~85% of K14-Cre;Shhc/n mice had cleft palate with rudimentary palatal shelves spaced apart without contact suggesting that the cleft is due to insufficient outgrowth of the shelves (Rice, Spencer-Dene et al. 2004).
- 100% (n=22) Osr2-IresCre;Smoc/c had a cleft palate. At E14.5 the palatal shelves were underdeveloped and had not grown out to make contact compared to control littermates that had met and initiated fusion. This supports that disruption of SHH signalling impairs palatal shelf outgrowth and can lead to cleft palate (Lan and Jiang 2009)

Uncertainties and inconsistencies:
The quantitative understanding of this relationship is low. No studies were found to exist to address dose response or time-scale data. Further work is needed to address these questions and create a better understanding of this relationship.

Quantitative understanding:
The quantitative understanding of this relationship is low. No studies were found to exist to address dose response or time-scale data. Further work is needed to address these questions and create a better understanding of this relationship.

Taxonomic applicability:
The relationship is biologically plausible in human, but to date no specific experiments have addressed this question. The SHH pathway is well understood to be fundamental to proper embryonic development and that aberrant SHH signaling during embryonic development can cause birth defects including orofacial clefts (OFCs). For this reason, this KER is applicable to the embryonic stage with a high level of confidence.

References:
Bush, J. O. and R. Jiang (2012). "Palatogenesis: morphogenetic and molecular mechanisms of secondary palate development." Development 139(2): 231-243.
Cohen, M., A. Kicheva, A. Ribeiro, R. Blassberg, K. M. Page, C. P. Barnes and J. Briscoe (2015). "Ptch1 and Gli regulate Shh signalling dynamics via multiple mechanisms." Nature Communications 6(1): 6709.
Dixon, M. J., M. L. Marazita, T. H. Beaty and J. C. Murray (2011). "Cleft lip and palate: understanding genetic and environmental influences." Nature Reviews Genetics 12(3): 167-178.
Ferguson, M. W. (1988). "Palate development." Development 103 Suppl: 41-60.
Heyne, G. W., C. G. Melberg, P. Doroodchi, K. F. Parins, H. W. Kietzman, J. L. Everson, L. J. Ansen-Wilson and R. J. Lipinski (2015). "Definition of critical periods for Hedgehog pathway antagonist-induced holoprosencephaly, cleft lip, and cleft palate." PLoS One 10(3): e0120517.
Jiang, R., J. O. Bush and A. C. Lidral (2006). "Development of the upper lip: morphogenetic and molecular mechanisms." Dev Dyn 235(5): 1152-1166.
Kim, C. H., H. W. Park, K. Kim and J. H. Yoon (2004). "Early development of the nose in human embryos: a stereomicroscopic and histologic analysis." Laryngoscope 114(10): 1791-1800.
Kurosaka, H. (2015). "The Roles of Hedgehog Signaling in Upper Lip Formation." Biomed Res Int 2015: 901041.
Lan, Y. and R. Jiang (2009). "Sonic hedgehog signaling regulates reciprocal epithelial-mesenchymal interactions controlling palatal outgrowth." Development 136(8): 1387-1396.
Lan, Y., J. Xu and R. Jiang (2015). "Cellular and Molecular Mechanisms of Palatogenesis." Curr Top Dev Biol 115: 59-84.
Lipinski, R. J., C. Song, K. K. Sulik, J. L. Everson, J. J. Gipp, D. Yan, W. Bushman and I. J. Rowland (2010). "Cleft lip and palate results from Hedgehog signaling antagonism in the mouse: Phenotypic characterization and clinical implications." Birth Defects Res A Clin Mol Teratol 88(4): 232-240.
Liu, B., S. M. Rooker and J. A. Helms (2010). "Molecular control of facial morphology." Semin Cell Dev Biol 21(3): 309-313.
Mossey, P. A., J. Little, R. G. Munger, M. J. Dixon and W. C. Shaw (2009). "Cleft lip and palate." The Lancet 374(9703): 1773-1785.
Rice, R., E. Connor and D. P. C. Rice (2006). "Expression patterns of Hedgehog signalling pathway members during mouse palate development." Gene Expression Patterns 6(2): 206-212.
Rice, R., B. Spencer-Dene, E. C. Connor, A. Gritli-Linde, A. P. McMahon, C. Dickson, I. Thesleff and D. P. Rice (2004). "Disruption of Fgf10/Fgfr2b-coordinated epithelial-mesenchymal interactions causes cleft palate." J Clin Invest 113(12): 1692-1700.
Som, P. M. and T. P. Naidich (2013). "Illustrated review of the embryology and development of the facial region, part 1: Early face and lateral nasal cavities." AJNR Am J Neuroradiol 34(12): 2233-2240.
Som, P. M. and T. P. Naidich (2014). "Illustrated review of the embryology and development of the facial region, part 2: Late development of the fetal face and changes in the face from the newborn to adulthood." AJNR Am J Neuroradiol 35(1): 10-18.
Warbrick, J. G. (1960). "The early development of the nasal cavity and upper lip in the human embryo." J Anat 94(Pt 3): 351-362.